Ortholog: tyrosine-protein kinase Etk/Wzc
KEGG ortholog K16692
Symbol: etk-wzc
EC: 2.7.10.3

## Pathways
* Two-component system (map02020)

## Functional classification
* KEGG Orthology (KO) > Brite Hierarchies > Protein families: metabolism > Protein kinases
* KEGG Orthology (KO) > Brite Hierarchies > Protein families: signaling and cellular processes > Transporters
* Enzymes > 2. Transferases > 2.7  Transferring phosphorus-containing groups > 2.7.10  Protein-tyrosine kinases > 2.7.10.3  bacterial tyrosine kinase
* Protein kinases > Non-receptor tyrosine kinases > Bacterial
* Transporters > Other transporters > Accessory factors involved in transport

## Genes in model organisms
* Escherichia coli K-12 MG1655: etk, wzc

## Cross-references
* COG: COG0489 COG3206
* GO: 0004713
* TC: 8.A.3.3

## References
* Soutourina J et al. Role of D-cysteine desulfhydrase in the adaptation of Escherichia coli to D-cysteine. J Biol Chem 276:40864-72 (2001) doi:10.1074/jbc.M102375200
* Grangeasse C et al. Autophosphorylation of the Escherichia coli protein kinase Wzc regulates tyrosine phosphorylation of Ugd, a UDP-glucose dehydrogenase. J Biol Chem 278:39323-9 (2003) doi:10.1074/jbc.M305134200
* Bugert P and Geider K. Molecular analysis of the ams operon required for exopolysaccharide synthesis of Erwinia amylovora. Mol Microbiol 15:917-33 (1995) PMID:7596293
* Huang J and Schell M. Molecular characterization of the eps gene cluster of Pseudomonas solanacearum and its transcriptional regulation at a single promoter. Mol Microbiol 16:977-89 (1995) PMID:7476194
